An enzyme

Reaction
* 2-aminophenol + O2 = 2-aminomuconate 6-semialdehyde

Reactions in KEGG
* 2-Aminophenol + Oxygen <=> 2-Aminomuconate semialdehyde (R05405)

Substrates
* 2-aminophenol; O2

Products
* 2-aminomuconate 6-semialdehyde

Pathways
* Aminobenzoate degradation (map00627)
* Microbial metabolism in diverse environments (map01120)

The enzyme described above: 2-aminophenol 1,6-dioxygenase
EC 1.13.11.74
Class: Oxidoreductases > Acting on single donors with incorporation of molecular oxygen (oxygenases) > With incorporation of two atoms of oxygen
Systematic name: 2-aminophenol:oxygen 1,6-oxidoreductase (ring-opening)
Also called: amnA (gene name); amnB (gene name); 2-aminophenol:oxygen 1,6-oxidoreductase (decyclizing)

Comment
* The enzyme, a member of the nonheme-iron(II)-dependent dioxygenase family, is an extradiol-type dioxygenase that utilizes a non-heme ferrous iron to cleave the aromatic ring at the meta position (relative to the hydroxyl substituent). The enzyme also has some activity with 2-amino-5-methylphenol and 2-amino-4-methylphenol [1]. The enzyme from the bacterium Comamonas testosteroni CNB-1 also has the activity of EC 1.13.11.76, 2-amino-5-chlorophenol 1,6-dioxygenase [2].

Orthologs
* 2-aminophenol/2-amino-5-chlorophenol 1,6-dioxygenase subunit beta (amnB, K15059)

History
* EC 1.13.11.74 created 2013

References
* Takenaka S et al. Novel genes encoding 2-aminophenol 1,6-dioxygenase from Pseudomonas species AP-3 growing on 2-aminophenol and catalytic properties of the purified enzyme. J Biol Chem 272:14727-32 (1997) PMID:9169437
* Wu JF et al. A novel 2-aminophenol 1,6-dioxygenase involved in the degradation of p-chloronitrobenzene by Comamonas strain CNB-1: purification, properties, genetic cloning and expression in Escherichia coli. Arch Microbiol 183:1-8 (2005) PMID:15580337
* Li de F et al. Structures of aminophenol dioxygenase in complex with intermediate, product and inhibitor. Acta Crystallogr D Biol Crystallogr 69:32-43 (2013) PMID:23275161
